Complex: ITGAV-ITGB3-PTK2B-PXN complex
Species: Homo sapiens
Database: CORUM
Description: Macrophages and osteoclasts develop unique contact sites with the extracellular matrix called podosomes. Podosomes have been associated with migratory and invasive cell characteristics. This complex could play key role in the regulation of cell adhesion-triggered cytoskeletal organization and signal transduction in podosome-containing cells derived from monocytic lineage (PMID: 11683411).
Synonyms: integrin complex
Functions: integrin binding; protein binding; cell adhesion; protein tyrosine kinase binding
Drugs: Lorlatinib impacts focal adhesion signaling and shows polypharmacology in ROS1+ lung cancer by targeting ROS1 and PYK2 (PMID: 37848034).
Cell line: human monocytes
Purification: affinity chromatography technology; coimmunoprecipitation
Reference: PMID 11683411

Subunits (4):
- PXN (paxillin): Paxillin
- PTK2B (protein tyrosine kinase 2 beta): Protein-tyrosine kinase 2-beta
- ITGAV (integrin subunit alpha V): Integrin alpha-V
- ITGB3 (integrin subunit beta 3): Integrin beta-3
